Type: natural product

Targets:
Kv11.1 [KCNH2] (activator, activation; pEC50 6.5; human; PMID 16928897)
protein kinase C delta [PRKCD] (inhibitor, inhibition; pIC50 5.5; human; PMID 8123051)

Ligand: rottlerin